SPRING1 (Homo sapiens): relations recorded in Comparative Toxicogenomics Database

SPRING1 is affected by aflatoxin B1 [PMID 27153756]; aristolochic acid A [PMID 33212167]; benzo[a]pyrene [PMID 26238291, 27901495]; calcitriol [PMID 21592394]; carbamazepine [PMID 25979313]; cyclosporin A [PMID 20106945, 25562108]; leflunomide [PMID 28988120]; testosterone [PMID 21592394].